# References for The Type B Influenza Virus Matrix Protein 2 (BM2-C) Family (TC 1.A.58)

Balannik, V., R.A. Lamb, and L.H. Pinto. (2008). The oligomeric state of the active BM2 ion channel protein of influenza B virus. J. Biol. Chem. 283(8): 4895-4904.
Fischer, W.B. and H.J. Hsu. (2011). Viral channel forming proteins - modeling the target. Biochim. Biophys. Acta. 1808: 561-571.
Fischer, W.B., Y.T. Wang, C. Schindler, and C.P. Chen. (2012). Mechanism of function of viral channel proteins and implications for drug development. Int Rev Cell Mol Biol 294: 259-321.
Hyser, J.M. and M.K. Estes. (2015). Pathophysiological Consequences of Calcium-Conducting Viroporins. Annu Rev Virol 2: 473-496.
Imai, M., K. Kawasaki, and T. Odagiri. (2008). Cytoplasmic domain of influenza B virus BM2 protein plays critical roles in production of infectious virus. J. Virol. 82: 728-739.
Ma, C., C.S. Soto, Y. Ohigashi, A. Taylor, V. Bournas, B. Glawe, M.K. Udo, W.F. Degrado, R.A. Lamb, and L.H. Pinto. (2008). Identification of the Pore-lining Residues of the BM2 Ion Channel Protein of Influenza B Virus. J. Biol. Chem. 283: 15921-15931.
Mandala, V.S., A.R. Loftis, A.A. Shcherbakov, B.L. Pentelute, and M. Hong. (2020). Atomic structures of closed and open influenza B M2 proton channel reveal the conduction mechanism. Nat Struct Mol Biol 27: 160-167.
Mandala, V.S., S.Y. Liao, M.D. Gelenter, and M. Hong. (2019). The Transmembrane Conformation of the Influenza B Virus M2 Protein in Lipid Bilayers. Sci Rep 9: 3725.
Mould J.A., R.G. Paterson, M. Takeda, Y. Ohigashi, P. Venkataraman, R.A. Lamb, L.H. Pinto. (2003). Influenza B virus BM2 protein has ion channel activity that conducts protons across membranes. Dev Cell. 5: 175-184.
Nieto-Torres, J.L., C. Verdiá-Báguena, C. Castaño-Rodriguez, V.M. Aguilella, and L. Enjuanes. (2015). Relevance of Viroporin Ion Channel Activity on Viral Replication and Pathogenesis. Viruses 7: 3552-3573.
Paterson R.G., M. Takeda, Y. Ohigashi, L.H. Pinto, R.A. Lamb. (2003). Influenza B virus BM2 protein is an oligomeric integral membrane protein expressed at the cell surface. Virology. 306: 7-17.
Pielak, R.M. and J.J. Chou. (2010). Flu channel drug resistance: a tale of two sites. Protein Cell 1: 246-258.
Pielak, R.M., K. Oxenoid, and J.J. Chou. (2011). Structural investigation of rimantadine inhibition of the AM2-BM2 chimera channel of influenza viruses. Structure 19: 1655-1663.
Wang, J., R.M. Pielak, M.A. McClintock, and J.J. Chou. (2009). Solution structure and functional analysis of the influenza B proton channel. Nat Struct Mol Biol 16: 1267-1271.
Williams, J.K., A.A. Shcherbakov, J. Wang, and M. Hong. (2017). Protonation equilibria and pore-opening structure of the dual-histidine influenza B virus M2 transmembrane proton channel from solid-state NMR. J. Biol. Chem. [Epub: Ahead of Print]
Zhang, Y., H.X. Zhang, and Q.C. Zheng. (2020). In Silico Study of Membrane Lipid Composition Regulating Conformation and Hydration of Influenza Virus B M2 Channel. J Chem Inf Model. [Epub: Ahead of Print]